GABRR1
Organism: Homo sapiens
Identifier: P24046
Protein name: Gamma-aminobutyric acid receptor subunit rho-1

Regulation collected from pathway and interaction resources:
PRKCA (Protein kinase C alpha type) acts on GABRR1 [HPRD, PhosphoPoint, PhosphoSite, SIGNOR, iPTMnet; PMID 10779366, 12175859]
CSNK2A1 (Casein kinase II subunit alpha) acts on GABRR1 [HPRD, PhosphoPoint, PhosphoSite, iPTMnet; PMID 12175859]
MAPK1 (Mitogen-activated protein kinase 1) acts on GABRR1 [HPRD, PhosphoPoint, PhosphoSite, SIGNOR, iPTMnet; PMID 12175859]
PRKACA (cAMP-dependent protein kinase catalytic subunit alpha) acts on GABRR1 [HPRD, PhosphoPoint, PhosphoSite, SIGNOR, iPTMnet; PMID 12175859]
PRKG1 (cGMP-dependent protein kinase 1) acts on GABRR1 [HPRD, PhosphoPoint, SIGNOR, iPTMnet; PMID 12175859]
AR (Androgen receptor) regulates transcription of GABRR1 [HTRIdb; PMID 20610535]
Phosphorylation at Thr394 by MAPK1 [HPRD, SIGNOR; PMID 12175859]
Phosphorylation at Ser402 by CSNK2A1 [HPRD; PMID 12175859]
Phosphorylation at Ser431 by PRKCA [HPRD, PhosphoSite; PMID 12175859]
Phosphorylation at Ser434 by PRKCA [KEA; PMID 10779366, 12175859]; MAPK1 [SIGNOR; PMID 12175859]
Phosphorylation at Ser435 by MAPK1 [HPRD, SIGNOR; PMID 12175859]
Phosphorylation at Ser440 by PRKCA [HPRD, SIGNOR; PMID 10779366, 12175859]; MAPK1 [HPRD; PMID 12175859]
Phosphorylation at Ser443 by PRKG1 [SIGNOR; PMID 12175859]; PRKCA [HPRD, SIGNOR; PMID 12175859]; PRKACA [SIGNOR; PMID 12175859]
Phosphorylation at Ser444 by PRKG1 [HPRD, SIGNOR; PMID 12175859]; PRKCA [HPRD, SIGNOR; PMID 12175859]; PRKACA [HPRD, SIGNOR; PMID 12175859]
Phosphorylation at Ser447 by PRKCA [HPRD, SIGNOR; PMID 10779366, 12175859]
Binding partners, no direction known: GABRR1 [HINT, HPRD; PMID 37659407, 10779366, 11862606, 15163459, 9153229]

Intercellular roles and location: cell surface, extracellular, intracellular, ion channel, plasma membrane, receptor, transmembrane, transporter